# CUX1 (cut like homeobox 1)

Organism: Homo sapiens
Source: CollecTRI2
Regulator class: DNA-binding transcription factor
Content: signed links from curated resources and from text mining of abstracts (ExTRI2); counts in brackets are statements of an increase or a decrease

Activated targets (65):
- CDH2 (cadherin 2): Pavlidis2021 (2 up, 0 down); PMID 19635798
- PIK3CA (phosphatidylinositol-4,5-bisphosphate 3-kinase catalytic subunit alpha): ExTRI2; PMID 33344221
- DHFR (dihydrofolate reductase): NTNU Curated; PMID 18064384
- TGFBR1 (transforming growth factor beta receptor 1): ExTRI2 (2 up, 0 down); PMID 28405678
- ATM (ATM serine/threonine kinase): ExTRI2; PMID 22319212
- CCN5 (cellular communication network factor 5): Pavlidis2021; PMID 19635798
- RAC1 (Rac family small GTPase 1): ExTRI2; PMID 17369846
- THBS1 (thrombospondin 1): Pavlidis2021; PMID 19635798
- RELN (reelin): ExTRI2; PMID 18327765
- CDC42 (cell division cycle 42): ExTRI2; PMID 17369846
- EGFR (epidermal growth factor receptor): ExTRI2; PMID 34070180
- PGK1 (phosphoglycerate kinase 1): ExTRI2; PMID 31709724
- ITGB2 (integrin subunit beta 2): Pavlidis2021; PMID 19635798
- DAPK1 (death associated protein kinase 1): ExTRI2; PMID 32707646
- OGG1 (8-oxoguanine DNA glycosylase): ExTRI2 (2 up, 0 down); PMID 26221032, 28147323
- FN1 (fibronectin 1): ExTRI2; PMID 35397425
- CCNE2 (cyclin E2): ExTRI2, GEREDB (2 up, 0 down); PMID 16508018
- RHOBTB3 (Rho related BTB domain containing 3): Pavlidis2021; PMID 19635798
- HBG1 (hemoglobin subunit gamma 1): ExTRI2; PMID 2784063, 2476717
- PCDH10 (protocadherin 10): Pavlidis2021; PMID 19635798
- MAP3K10 (mitogen-activated protein kinase kinase kinase 10): ExTRI2; PMID 34070180
- VIM (vimentin): ExTRI2, Pavlidis2021 (4 up, 0 down); PMID 19635798, 33344221, 35397425
- GPI (glucose-6-phosphate isomerase): ExTRI2; PMID 31709724
- BRD4 (bromodomain containing 4): ExTRI2 (2 up, 0 down); PMID 34579723
- RAB36 (RAB36, member RAS oncogene family): Pavlidis2021; PMID 19635798
- HGF (hepatocyte growth factor): ExTRI2; PMID 30010249
- H4C14 (H4 clustered histone 14): Pavlidis2021; PMID 12891711
- FLNA (filamin A): Pavlidis2021; PMID 19635798
- WNT5A (Wnt family member 5A): ExTRI2, TRRUST, GEREDB (4 up, 0 down); PMID 17227781, 23359789, 19424602
- ARHGAP32 (Rho GTPase activating protein 32): Pavlidis2021; PMID 19635798
- SNAI1 (snail family transcriptional repressor 1): ExTRI2, NTNU Curated, Pavlidis2021 (7 up, 0 down); PMID 20224295, 19635798, 33344221, 27956696
- KISS1 (KiSS-1 metastasis suppressor): ExTRI2, NTNU Curated, Pavlidis2021 (3 up, 0 down); PMID 21672609, 27250217
- RHOA (ras homolog family member A): ExTRI2; PMID 17369846
- PNN (pinin, desmosome associated protein): Pavlidis2021; PMID 19635798
- CSK (C-terminal Src kinase): ExTRI2; PMID 17369846
- NEU1 (neuraminidase 1): Pavlidis2021; PMID 14597183
- CTSL (cathepsin L): ExTRI2; PMID 29246726
- PTK2 (protein tyrosine kinase 2): Pavlidis2021; PMID 19635798
- PROX1 (prospero homeobox 1): ExTRI2; PMID 22805777
- CCNA2 (cyclin A2): ExTRI2, NTNU Curated (3 up, 1 down); PMID 18064384, 19264965, 23347387, 12665598
- RASIP1 (Ras interacting protein 1): Pavlidis2021; PMID 19635798
- ATR (ATR checkpoint kinase): ExTRI2; PMID 22319212
- ARHGDIB (Rho GDP dissociation inhibitor beta): Pavlidis2021; PMID 19635798
- CDKN2A (cyclin dependent kinase inhibitor 2A): ExTRI2 (2 up, 0 down); PMID 37117763, 37117762, 36633253
- FTO (FTO alpha-ketoglutarate dependent dioxygenase): ExTRI2, TRRUST (2 up, 1 down); PMID 23341774, 18256137, 21037323, 24807221, 27064284
- LIMA1 (LIM domain and actin binding 1): Pavlidis2021; PMID 19635798
- PTTG1 (PTTG1 regulator of sister chromatid separation, securin): Pavlidis2021 (0 up, 2 down); PMID 22209758
- MMP9 (matrix metallopeptidase 9): ExTRI2 (2 up, 0 down); PMID 25248790, 32194660
- ACTA1 (actin alpha 1, skeletal muscle): ExTRI2; PMID 35397425
- BCL2 (BCL2 apoptosis regulator): ExTRI2; PMID 20442202
- ENO1 (enolase 1): ExTRI2; PMID 31709724
- RPGRIP1L (RPGRIP1 like): ExTRI2 (3 up, 0 down); PMID 18256137, 21037323, 24807221, 27064284
- ACOD1 (aconitate decarboxylase 1): ExTRI2; PMID 12665598
- CEBPA (CCAAT enhancer binding protein alpha): ExTRI2; PMID 10869351
- ADAM17 (ADAM metallopeptidase domain 17): ExTRI2; PMID 34070180
- FGF1 (fibroblast growth factor 1): ExTRI2; PMID 30010249
- VDR (vitamin D receptor): ExTRI2 (2 up, 0 down); PMID 23441334, 19888899
- CTNNB1 (catenin beta 1): ExTRI2 (2 up, 0 down); PMID 33344221, 25217618
- POLA1 (DNA polymerase alpha 1, catalytic subunit): ExTRI2, Pavlidis2021 (9 up, 0 down); PMID 12665598, 18347061, 12438259
- DNAJC2 (DnaJ heat shock protein family (Hsp40) member C2): ExTRI2 (2 up, 0 down); PMID 34579723
- VEGFD (vascular endothelial growth factor D): ExTRI2; PMID 32388635
- APEX1 (apurinic/apyrimidinic endodeoxyribonuclease 1): ExTRI2 (3 up, 0 down); PMID 29036362
- HIF1A (hypoxia inducible factor 1 subunit alpha): ExTRI2; PMID 25248790
- SNAI2 (snail family transcriptional repressor 2): ExTRI2, NTNU Curated, Pavlidis2021 (5 up, 0 down); PMID 19635798, 20224295
- HNF4A (hepatocyte nuclear factor 4 alpha): ExTRI2; PMID 25217618

Repressed targets (47):
- AFP (alpha fetoprotein): ExTRI2; PMID 21654638, 23347387
- ARID3A (AT-rich interaction domain 3A): ExTRI2 (0 up, 2 down); PMID 29232859
- BANP (BTG3 associated nuclear protein): ExTRI2; PMID 15371550
- BGLAP (bone gamma-carboxyglutamate protein): ExTRI2, NTNU Curated (0 up, 3 down); PMID 10606245
- CD8A (CD8 subunit alpha): ExTRI2; PMID 9218488
- CDH1 (cadherin 1): ExTRI2, GEREDB, NTNU Curated, Pavlidis2021 (2 up, 8 down); PMID 20224295, 19635798, 33344221, 27956696, 32180898, 35397425
- CDK2 (cyclin dependent kinase 2): ExTRI2, NTNU Curated (0 up, 2 down); PMID 12732645
- CDKN1A (cyclin dependent kinase inhibitor 1A): ExTRI2, NTNU Curated, Pavlidis2021 (3 up, 15 down); PMID 12438259, 15269344, 15812824, 11584018, 10852958, 15673290, 15499562, 17072859 and 1 more
- CDKN1B (cyclin dependent kinase inhibitor 1B): ExTRI2, TRRUST, NTNU Curated, Pavlidis2021 (2 up, 31 down); PMID 19332113, 11969263, 18356167, 31396588, 34531000, 15673290, 17072859, 28701314 and 5 more
- CDKN3 (cyclin dependent kinase inhibitor 3): ExTRI2; PMID 15269344
- CEBPE (CCAAT enhancer binding protein epsilon): ExTRI2, Pavlidis2021; PMID 18765732, 11438745
- CFLAR (CASP8 and FADD like apoptosis regulator): ExTRI2 (0 up, 2 down); PMID 33931647
- CFTR (CF transmembrane conductance regulator): ExTRI2, TRRUST, GEREDB, NTNU Curated (0 up, 2 down); PMID 10075672
- CSN2 (casein beta): ExTRI2; PMID 15143175
- CXCL1 (C-X-C motif chemokine ligand 1): ExTRI2, GEREDB, NTNU Curated (0 up, 6 down); PMID 11371564, 32079724
- CXCL10 (C-X-C motif chemokine ligand 10): ExTRI2; PMID 24336331
- CYBB (cytochrome b-245 beta chain): ExTRI2, TRRUST, Pavlidis2021 (6 up, 18 down); PMID 14605447, 18765732, 7759529, 10556202, 11577075, 8663528, 1885602, 9326246 and 3 more
- CYP7A1 (cytochrome P450 family 7 subfamily A member 1): ExTRI2; PMID 10869351, 20842632
- DCTN6 (dynactin subunit 6): ExTRI2, Pavlidis2021 (0 up, 4 down); PMID 11969263, 15499562, 20485671
- ECT2 (epithelial cell transforming 2): ExTRI2, HTRI, TRRUST, TFactS, Pavlidis2021, DoRothEA_A (2 up, 3 down); PMID 19015243, 21886810
- ESR1 (estrogen receptor 1): ExTRI2 (0 up, 4 down); PMID 30964885
- H3C14 (H3 clustered histone 14): GEREDB; PMID 11835395
- HIF1AN (hypoxia inducible factor 1 subunit alpha inhibitor): ExTRI2, HTRI, NTNU Curated; PMID 17682059
- HLA-B (major histocompatibility complex, class I, B): GEREDB; PMID 11084046
- IGHD (immunoglobulin heavy constant delta): ExTRI2 (1 up, 1 down); PMID 9858552, 29232859
- IRF2BPL (interferon regulatory factor 2 binding protein like): ExTRI2, NTNU Curated (0 up, 3 down); PMID 22209758
- KIF23 (kinesin family member 23): ExTRI2, HTRI, TFactS, Pavlidis2021 (2 up, 1 down); PMID 19015243
- LALBA (lactalbumin alpha): ExTRI2; PMID 15143175
- LATS1 (large tumor suppressor kinase 1): ExTRI2 (3 up, 1 down); PMID 19656388
- MMP7 (matrix metallopeptidase 7): ExTRI2 (1 up, 1 down); PMID 35397425
- MOS (MOS proto-oncogene, serine/threonine kinase): ExTRI2 (1 up, 2 down); PMID 9130595, 34070180
- MYC (MYC proto-oncogene, bHLH transcription factor): ExTRI2, GEREDB, NTNU Curated, Pavlidis2021 (2 up, 3 down); PMID 9130595, 18356167, 8196661, 10852958, 9178912
- NCAM1 (neural cell adhesion molecule 1): ExTRI2, TFactS, NTNU Curated, Pavlidis2021 (0 up, 4 down); PMID 7910552, 7916260, 9130595
- OCLN (occludin): ExTRI2, GEREDB, Pavlidis2021 (0 up, 5 down); PMID 20224295, 19635798
- PIK3IP1 (phosphoinositide-3-kinase interacting protein 1): SIGNOR, NTNU Curated (0 up, 4 down); PMID 24316979
- PTH (parathyroid hormone): ExTRI2; PMID 12370121
- RACGAP1 (Rac GTPase activating protein 1): ExTRI2, HTRI, TRRUST, TFactS, Pavlidis2021, DoRothEA_A (2 up, 3 down); PMID 19015243, 21886810
- RUNX2 (RUNX family transcription factor 2): ExTRI2, GEREDB, NTNU Curated (0 up, 2 down); PMID 17060321
- SATB2 (SATB homeobox 2): ExTRI2 (0 up, 2 down); PMID 36633253
- SI (sucrase-isomaltase): ExTRI2, NTNU Curated, Pavlidis2021 (0 up, 7 down); PMID 12101240, 20945532
- TGFB1 (transforming growth factor beta 1): ExTRI2; PMID 21471005
- TGFBR2 (transforming growth factor beta receptor 2): ExTRI2, NTNU Curated (0 up, 3 down); PMID 10545217
- TNF (tumor necrosis factor): ExTRI2 (1 up, 1 down); PMID 23805228, 11739170
- TPH1 (tryptophan hydroxylase 1): ExTRI2; PMID 30561038
- TRBV20OR9-2 (T cell receptor beta variable 20/OR9-2 (non-functional)): ExTRI2; PMID 15371550
- ZBTB16 (zinc finger and BTB domain containing 16): ExTRI2 (0 up, 2 down); PMID 20945532
- ZBTB20 (zinc finger and BTB domain containing 20): ExTRI2; PMID 23347387

Targets with no sign in the literature, given a positive sign by the database's default rules (24):
- CCNL2 (cyclin L2): ExTRI2; PMID 37577389
- THBS2 (thrombospondin 2): ExTRI2; PMID 32194660
- AQP1 (aquaporin 1 (Colton blood group)): ExTRI2; PMID 15994318
- DEFA1 (defensin alpha 1): Pavlidis2021; PMID 18765732
- COL1A2 (collagen type I alpha 2 chain): ExTRI2; PMID 28955913, 27583344
- RBM38 (RNA binding motif protein 38): ExTRI2; PMID 26046131
- CXCL2 (C-X-C motif chemokine ligand 2): ExTRI2; PMID 32079724
- MARCKS (myristoylated alanine rich protein kinase C substrate): Pavlidis2021; PMID 19635798
- IL5 (interleukin 5): ExTRI2; PMID 17852568
- HCLS1 (hematopoietic cell-specific Lyn substrate 1): ExTRI2; PMID 9792700
- SPP2 (secreted phosphoprotein 2): ExTRI2; PMID 19375587
- CDKN2B (cyclin dependent kinase inhibitor 2B): ExTRI2; PMID 37117763
- PTGS2 (prostaglandin-endoperoxide synthase 2): ExTRI2; PMID 18952606
- SHH (sonic hedgehog signaling molecule): ExTRI2; PMID 11544187
- MYF5 (myogenic factor 5): ExTRI2; PMID 16424610
- DKK2 (dickkopf Wnt signaling pathway inhibitor 2): ExTRI2; PMID 16574653
- CRP (C-reactive protein): ExTRI2; PMID 17852568
- CDK4 (cyclin dependent kinase 4): ExTRI2; PMID 37117763
- CR2 (complement C3d receptor 2): TRRUST; PMID 19487031
- IL6 (interleukin 6): ExTRI2; PMID 23805228
- IL1A (interleukin 1 alpha): ExTRI2; PMID 18952606
- GRIA3 (glutamate ionotropic receptor AMPA type subunit 3): ExTRI2; PMID 20689760
- CXCL3 (C-X-C motif chemokine ligand 3): ExTRI2; PMID 32079724
- VAV2 (vav guanine nucleotide exchange factor 2): ExTRI2; PMID 28893557
